N(omega)-alpha-(ADP-D-ribosyl)-L-arginyl-[dinitrogen reductase] (cpd42079) in ModelSEED biochemistry

Formed in:
- NAD + L-arginyl-[dinitrogen reductase] <=> H+ + Nicotinamide + N(omega)-alpha-(ADP-D-ribosyl)-L-arginyl-[dinitrogen reductase] (rxn49186)
Consumed in:
- H2O + N(omega)-alpha-(ADP-D-ribosyl)-L-arginyl-[dinitrogen reductase] <=> ADPribose + L-arginyl-[dinitrogen reductase] (rxn48913)